Complex: GRX7 iron-sulfur cluster assembly homodimer complex
Organism: Saccharomyces cerevisiae S288C
Complex Portal accession: CPX-6937
Also called: GRX7 Fe-S cluster assembly complex; Monothiol iron-sulfur assembly complex, GRX7; Class II iron-sulfur assembly complex, GRX7
Assembly: Homodimer

Reversibly binds [2Fe-2S] clusters and appears to play a role in Fe-S cluster assembly and trafficking, and in transferring an intact [2Fe-2S] cluster to an apo acceptor protein. Active in the nucleo-cytoplasmic compartments.

Gene Ontology: cytoplasm (GO:0005737); iron-sulfur cluster assembly complex (GO:1990229); iron-sulfur cluster assembly (GO:0016226); nucleus (GO:0005634); intracellular iron ion homeostasis (GO:0006879)

Components:
- glutathione (CHEBI:16856), 2 copies
- di-mu-sulfido-diiron(2+) (CHEBI:33737), 1 copy
- GRX7 (Monothiol glutaredoxin-7, UniProt P38068), 2 copies

Evidence: biological system reconstruction evidence based on paralogy evidence used in manual assertion (ECO:0005546)
References: PMID 32910989, PMID 19715344